The PI3K pathway in cancer cells
Selective inhibition of PI3K110α as a novel therapeutic strategy for cetuximab-resistant oral squamous cell carcinoma. Hiroki Tsuchihashi, et al. Oncol Rep. 2020 Sep;44(3):863-872. PMC7388413, F1

Mechanisms of the PI3K pathway in cancer cells. Cetuximab is a molecular targeted agent against epidermal growth factor receptor, while alpelisib is a selective PI3Kα inhibitor.

Possible Homo sapiens genes, matched automatically to the figure's text: EGFR, PI3, MTOR
